Organism: Homo sapiens
Source: CollecTRI2
Regulator class: DNA-binding transcription factor
Content: signed links from curated resources and from text mining of abstracts (ExTRI2); counts in brackets are statements of an increase or a decrease

Activated targets (9):
- CDKN1A (cyclin dependent kinase inhibitor 1A): ExTRI2; PMID 16702944, 23487022
- CDKN1B (cyclin dependent kinase inhibitor 1B): ExTRI2; PMID 16702944
- DCTN6 (dynactin subunit 6): ExTRI2; PMID 16702944
- EGFR (epidermal growth factor receptor): ExTRI2; PMID 12871937
- IFIT1 (interferon induced protein with tetratricopeptide repeats 1): ExTRI2; PMID 15308695
- IFIT2 (interferon induced protein with tetratricopeptide repeats 2): ExTRI2; PMID 15308695
- ISG15 (ISG15 ubiquitin like modifier): ExTRI2; PMID 15308695
- ITPR1 (inositol 1,4,5-trisphosphate receptor type 1): ExTRI2, TFactS (4 up, 0 down); PMID 20100814, 16091359, 17481571, 28492556, 23487022
- STAT1 (signal transducer and activator of transcription 1): ExTRI2 (2 up, 0 down); PMID 32292520

Repressed targets (3):
- MYC (MYC proto-oncogene, bHLH transcription factor): ExTRI2; PMID 16702944
- SKP2 (S-phase kinase associated protein 2): ExTRI2; PMID 16702944
- BCL2 (BCL2 apoptosis regulator): ExTRI2; PMID 16702944

Targets with no sign in the literature, given a positive sign by the database's default rules (5):
- CEBPB (CCAAT enhancer binding protein beta): ExTRI2; PMID 25150309
- LAP3 (leucine aminopeptidase 3): ExTRI2; PMID 25150309
- PLAC8 (placenta associated 8): ExTRI2; PMID 16611984
- SMG1 (SMG1 nonsense mediated mRNA decay associated PI3K related kinase): ExTRI2; PMID 25150309
- TOP2A (DNA topoisomerase II alpha): ExTRI2; PMID 17567603

Regulator: PLSCR1 (phospholipid scramblase 1)
